Pathway: Mast cell: SCF
Organism: Homo sapiens
SIGNOR pathway: SIGNOR-MastSCF

The most important mast cell growth factor is SCF, which is the ligand of KIT receptor expressed on mast cell membrane surface. SCF-KIT pathway is linked to survival, proliferation and chemotaxis of mast cells, via distinct pathways, which involve MAPKs, ERK and STATs transcription factors.

Causal relations, from stimulus to outcome:
1. KITLG (Kit ligand) up-regulates KIT by binding.
  Evidence (PMID 1698556; Homo sapiens): We have also provided biological and physical evidence that scf is a ligand for the c-kit receptor.
2. KITLG up-regulates the activity of KIT by binding.
  Evidence (PMID 17259966; Homo sapiens): The most relevant and still unique mast-cell growth factor is SCF, which is the ligand of KIT, a receptor with tyrosine-kinase activity that is expressed on the surface of all human and murine mast cells
3. KIT (Mast/stem cell growth factor receptor Kit) up-regulates KIT by phosphorylation at Tyr703 (DHAEAALyKNLLHSK), Tyr936 (SESTNHIySNLANCS).
  Evidence (PMID 10377264; Homo sapiens): Identification of tyr-703 and tyr-936 as autophosphorylation sites in c-kit/scfr
4. KIT up-regulates the activity of KIT by phosphorylation at Tyr570 (INGNNYVyIDPTQLP), Tyr823 (DIKNDSNyVVKGNAR), Tyr568 (EEINGNNyVYIDPTQ).
  Evidence (PMID 12824176; Homo sapiens): Upon binding its ligand, stem cell factor (scf), c-kit forms an active dimer that autophosphorylates itself and activates a signaling cascade that induces cell growth./ Tyr-568 and tyr-570 are significantly phosphorylated
  Evidence (PMID 12824176; Homo sapiens): Upon binding its ligand, stem cell factor (scf), c-kit forms an active dimer that autophosphorylates itself and activates a signaling cascade that induces cell growth. / tyr-823 is the last tyrosine residue to be autophosphorylated
5. KIT up-regulates the activity of JAK2 by binding.
  Evidence (PMID 15526160; Homo sapiens): C-Kit stimulates rapid and transient tyrosine phosphorylation of JAK2. JAK2 was found to be constitutively associated with c-Kit, with increased association after ligand stimulation of c-Kit
6. KIT up-regulates the activity of PI3K (complex) by binding.
  Evidence (PMID 18179858; Mus musculus, bone marrow): KIT mutations within the carboxy-terminal region of the cytoplasmic tyrosine kinase domain (TK2), such as KITD816V, stabilize the KIT activation loop conformation in its active form.Previous studies have demonstrated hyperactivation of p85α regulatory subunit of class IA phosphatidylinositol-3-kinase (PI3K) in cell lines expressing the activation loop mutant of KIT. Although p85α is hyperphosphorylated and constitutively bound to KITD814V in cell-line models.
7. KIT up-regulates SRC_kinase_family (protein family) by phosphorylation.
  Evidence (PMID 15526160; Homo sapiens): Binding of SCF to c-Kit leads to a rapid increase in SFK kinase activity
8. KIT up-regulates the activity of ERK1/2 (protein family) (indirect).
  Evidence (PMID 15526160; Homo sapiens, mast cell): A number of studies have demonstrated the ability of SCF to activate the Ras-Erk pathway. The adapter protein Grb2 can directly associate with phosphorylated Y703 and Y936 in c-Kit
9. KIT up-regulates the activity of PI3K (complex) by phosphorylation.
  Evidence (PMID 15526160; Homo sapiens, mast cell): Activation of PI3-kinase by c-Kit has been linked to mitogenesis, differentiation, survival, adhesion, secretion and actin cytoskeletal reorganization. In c-Kit, Y721 has been found to directly interact with PI3-kinase
10. KIT up-regulates the activity of PI3K (complex).
  Evidence (PMID 7509796; Chlorocebus aethiops, COS-1 cell): Tyrosine residue 719 of the c-kit receptor is essential for binding of the P85 subunit of phosphatidylinositol (PI) 3-kinase and for c-kit-associated PI 3-kinase activity in COS-1 cells
11. JAK2 (Tyrosine-protein kinase JAK2) up-regulates JAK2 by phosphorylation at Tyr868 (GSVEMCRyDPLQDNT), Tyr221 (IRAKIQDyHILTRKR), Tyr966 (QICKGMEyLGTKRYI).
  Evidence (PMID 20304997; Homo sapiens, HEK-293 cell): Tyrosines 868, 966, and 972 in the kinase domain of jak2 are autophosphorylated and required for maximal jak2 kinase activity
  Evidence (PMID 15143187; Homo sapiens, HEK-293 cell): Autophosphorylation of jak2 on tyrosines 221 and 570 regulates its activity with phosphorylation of tyrosine 221 increasing kinase activity
12. JAK2 up-regulates the activity of JAK2 by phosphorylation at Tyr221 (IRAKIQDyHILTRKR), Tyr637 (KFGSLDTyLKKNKNC), Tyr1007 (VLPQDKEyYKVKEPG), Tyr201 (DQTPLAIyNSISYKT), Tyr813 (NSLFTPDyELLTEND), Tyr972 (EYLGTKRyIHRDLAT).
  Evidence (PMID 15143187; Homo sapiens, HEK-293 cell): JAK2 is autophosphorylated on tyrosines 221 and 1007. tyrosines 221 and 570 in JAK2 may serve as regulatory sites in JAK2, with phosphorylation of tyrosine 221 increasing kinase activity and phosphorylation of tyrosine 570 decreasing kinase activity
  Evidence (PMID 19364823; Homo sapiens, HEK-293 cell; 16705160:The effect of Ser523 on Jak2 function was independent of Tyr570-mediated inhibition.): Analysis of in vitro autophosphorylated jak2while cytokine receptor stimulation mediates the phosphorylation of both tyr317 and tyr637, these residues oppositely regulate jak2-dependent signaling: the mutation of tyr317 enhances jak2 function, suggesting a role for the phosphorylation of tyr317 in the inhibition of jak2. Conversely, mutation of tyr637 reduces jak2 signaling, suggesting a role for the phosphorylation of this residue in the activation of jak2.
  Evidence (PMID 9111318; in vitro): Multiple autophosphorylation sites on Jak2, including Y1007 and Y1008. Activation of Jak2 catalytic activity requires phosphorylation of Y1007 in the kinase activation loop.
  Evidence (PMID 17027227; Chlorocebus aethiops, COS-7 cell): Site of Jak2 tyrosine autophosphorylation; namely, tyrosine 201. Jak2 tyrosine residue 201 was the principal mediator of SHP-2 binding as conversion of this tyrosine residue to phenylalanine abolished this interaction
  Evidence (PMID 15121872; Homo sapiens, HEK-293 cell; 16705160:The effect of Ser523 on Jak2 function was independent of Tyr570-mediated inhibition.): Tyrosine 813 is a site of jak2 autophosphorylation critical for activation of jak2 by sh2-b betawe show that phosphorylation of tyrosine 813 is required for the sh2 domain-containing adapter protein sh2-b beta to bind jak2 and to enhance the activity of jak2 and stat5b.
  Evidence (PMID 20304997; Homo sapiens, HEK-293 cell): Tyrosines 868, 966, and 972 in the kinase domain of jak2 are autophosphorylated and required for maximal jak2 kinase activity
13. JAK2 down-regulates the activity of JAK2 by phosphorylation at Tyr570 (VRREVGDyGQLHETE), Ser523 (GVSDVPTsPTLQRPT).
  Evidence (PMID 15143187; Homo sapiens, HEK-293 cell): JAK2 is autophosphorylated on tyrosines 221 and 1007. tyrosines 221 and 570 in JAK2 may serve as regulatory sites in JAK2, with phosphorylation of tyrosine 221 increasing kinase activity and phosphorylation of tyrosine 570 decreasing kinase activity
  Evidence (PMID 21841788; Homo sapiens): The jak2 jh2 domain functions as a negative regulator and is presumed to be a catalytically inactive pseudokinase, but the mechanism(s) for its inhibition of jak2 remains unknown. Here we show that jh2 is a dual-specificity protein kinase that phosphorylates two negative regulatory sites in jak2: ser523 and tyr570.
14. JAK2 acts, with unknown effect, on JAK2 by phosphorylation at Tyr1007 (VLPQDKEyYKVKEPG).
  Evidence (PMID 9111318; in vitro): Within the Jak2 kinase domain, there is a region that has considerable sequence homology to the regulatory region of the insulin receptor and contains two tyrosines, Y1007 and Y1008, that are potential regulatory sites. Y1007 and Y1008 are sites of trans- or autophosphorylation in vivo and in in vitro kinase reactions. Mutation of Y1007, or both Y1007 and Y1008, to phenylalanine essentially eliminated kinase activity, whereas mutation of Y1008 to phenylalanine had no detectable effect on kinase activity
15. JAK2 down-regulates JAK2 by phosphorylation at Tyr317 (TEQDLQLyCDFPNII).
  Evidence (PMID 19364823; Homo sapiens, HEK-293 cell; 16705160:the phosphorylation of Jak2 on Ser523 inhibits Jak2 activity and represents a novel mechanism for the regulation of Jak2-dependent cytokine signaling.): Analysis of in vitro autophosphorylated jak2while cytokine receptor stimulation mediates the phosphorylation of both tyr317 and tyr637, these residues oppositely regulate jak2-dependent signaling: the mutation of tyr317 enhances jak2 function, suggesting a role for the phosphorylation of tyr317 in the inhibition of jak2. Conversely, mutation of tyr637 reduces jak2 signaling, suggesting a role for the phosphorylation of this residue in the activation of jak2.
16. JAK2 up-regulates the activity of STAT5A by phosphorylation.
  Evidence (PMID 9575217; Homo sapiens, macrophage): Jak2 kinase induces tyrosine phosphorylation, dimerization, nuclear translocation, and dna binding of a concomitantly expressed stat5 protein
17. JAK2 up-regulates STAT5A by phosphorylation at Tyr694 (LAKAVDGyVKPQIKQ).
  Evidence (PMID 9575217; Saccharomyces cerevisiae): Our mutational analysis suggests that the Stat5 SH2 domain is essential for the interaction with Jak2 and that the kinase domain of Jak2 is sufficient for Jak2-Stat5 interaction. Therefore, the Jak kinase domain may be all that is needed to cause Stat phosphorylation in situations where receptor docking is dispensable. [...] Most obviously, mutation of Tyr694 (Stat5a) or Tyr699 (Stat5b) to phenylalanine abolishes phosphorylation
18. PI3K (complex: PIK3R1, PIK3CA) up-regulates Proliferation (phenotype) (indirect).
  Evidence (PMID 19436055; Homo sapiens, monocyte, skeletal muscle): Low pM concentrations of GM-CSF mediate βc Ser585 phosphorylation, leading to 14-3-3 binding, PI-3 kinase activation, and hemopoietic cell survival, whereas at concentrations of 10 pM or more, GM-CSF mediates βc Tyr577 phosphorylation, Shc recruitment, and PI-3 kinase activation, thereby promoting both survival and proliferation.
19. PI3K (complex) down-regulates the activity of BAD by phosphorylation.
  Evidence (PMID 15526160; Homo sapiens, mast cell): C-Kit promotes survival via PI3-kinase-dependent activation of Akt and phosphorylation of Bad, a pro-apoptotic molecule, at S136 in vivo.
20. PI3K (complex) up-regulates the activity of AKT (protein family) (indirect).
  Evidence (PMID 19573809; Homo sapiens, breast cancer cell): However, here we show through phosphoprotein profiling and functional genomic studies that many PIK3CA mutant cancer cell lines and human breast tumors exhibit only minimal AKT activation and a diminished reliance on AKT for anchorage-independent growth
  Evidence (PMID 12167717; Homo sapiens): PKB induction requires phosphorylation of two critical residues, threonine 308 in the activation loop and serine 473 near the carboxyl terminus. Membrane localization of PKB was found to be a primary determinant of serine 473 phosphorylation. PI3K activity was equally important for promoting phosphorylation of serine 473,
21. PI3K (complex) up-regulates the activity of AKT (protein family) by phosphorylation.
  Evidence (PMID 15526160; Homo sapiens): C-Kit promotes survival via PI3-kinase-dependent activation of Akt and phosphorylation of Bad, a pro-apoptotic molecule, at S136 in vivo.
22. PI3K (complex) up-regulates Survival (phenotype) (indirect).
  Evidence (PMID 19436055; Homo sapiens, monocyte, skeletal muscle): Low pM concentrations of GM-CSF mediate βc Ser585 phosphorylation, leading to 14-3-3 binding, PI-3 kinase activation, and hemopoietic cell survival, whereas at concentrations of 10 pM or more, GM-CSF mediates βc Tyr577 phosphorylation, Shc recruitment, and PI-3 kinase activation, thereby promoting both survival and proliferation.
  Evidence (PMID 14665640; Chlorocebus aethiops, COS cell): Signal transduction pathways triggered by Tie2 have been extensively examined. Tyr-1101of Tie2 directly associates in a phosphotyrosine (pTyr)-dependent manner with the p85 regulatory subunit of phosphatidylinositol (PI) 3-kinase, which in turn activate PI 3-kinase, leading to cell motility and survival
23. PI3K (complex) up-regulates Chemotaxis (phenotype) (indirect).
  Evidence (PMID 23994464): The PI3Kγ pathway (but not PLCβ2/3) is required for chemotaxis of the cells while both pathways are required for GPCR-induced superoxide release
24. ERK1/2 (protein family: MAPK3, MAPK1) down-regulates JAK2 by phosphorylation at Ser523 (GVSDVPTsPTLQRPT).
  Evidence (PMID 16705159; Chlorocebus aethiops, COS cell; 16705160:the phosphorylation of Jak2 on Ser523 inhibits Jak2 activity and represents a novel mechanism for the regulation of Jak2-dependent cytokine signaling.): We hypothesize that phosphorylation of ser523 in jak2 by erks 1 and/or 2 or other as-yet-unidentified kinases acts in a negative feedback manner
25. ERK1/2 (protein family) up-regulates Survival (phenotype) (indirect).
  Evidence (PMID 15526160; Homo sapiens, mast cell): Numerous studies have implicated the critical importance of the Ras/Erk pathway in cell division and survival
  Evidence (PMID 11602185; Homo sapiens, monocyte, skeletal muscle): The GM-CSF promoted cell survival and proliferation correlated with MEK-1 dependent ERK1/2, Elk-1 and CREB phosphorylation and Egr-1, c-Fos expression as well as with increased STAT-5, AP-1, c-Myb and NF-kappaB DNA-binding.
26. ERK1/2 (protein family) down-regulates the activity of BAD by phosphorylation.
  Evidence (PMID 8929531; in vitro): The rapid phosphorylation of bad following il-3 connects a proximal survival signal with the bcl-2 family, modulating this checkpoint for apoptosis.phosphorylatedBAD is bound to 14-3-3 within the cytosol, while only nonphosphorylated BAD is heterodimerized with membrane-bound BCL-XL.
27. ERK1/2 (protein family) up-regulates STAT5A by phosphorylation.
  Evidence (PMID 10194762; Homo sapiens, ovary; inferred from 70% family members): Serine 780 is the only substrate in full-length stat5a for active erk
28. ERK1/2 (protein family) up-regulates Proliferation (phenotype) (indirect).
  Evidence (PMID 11602185; Homo sapiens, monocyte, skeletal muscle): The GM-CSF promoted cell survival and proliferation correlated with MEK-1 dependent ERK1/2, Elk-1 and CREB phosphorylation and Egr-1, c-Fos expression as well as with increased STAT-5, AP-1, c-Myb and NF-kappaB DNA-binding.
  Evidence (PMID 24743741; Homo sapiens): Activation of PDGFRα stimulates proliferation of PDGFRα(+) cells through PI3K-Akt and MEK2-MAPK signaling pathways, and aberrant accumulation of PDGFRα(+) cells was conspicuous in muscles of patients with both genetic and non-genetic muscle diseases.
  Evidence (PMID 20219869; Mus musculus): Furthermore, stimulation of myoblasts with CCL2, CCL3, or CCL4 was sufficient to induce phosphorylation and activation of ERK1/2. This outcome may be functionally important because ERK1/2 activation is a component of the pathway through which many mitogenic growth factors can stimulate cell proliferation.
  Evidence (PMID 19819937; Homo sapiens): In addition to the JAK2–STAT5 pathway, the Ras GTPase–extracellular signal-regulated kinase (Ras–ERK) pathway has also been implicated in signaling of IL-5 and is important for IL-5-dependent cell survival, proliferation and differentiation of eosinophils.
  Evidence (PMID 20219869; Homo sapiens, skeletal muscle): ERK1/2 activation is a component of the pathway through which many mitogenic growth factors can stimulate cell proliferation
29. SRC_kinase_family (protein family: LCK, FYN, YES1, LYN, HCK, FGR, SRC, FRK, BLK) up-regulates Chemotaxis (phenotype) (indirect).
  Evidence (PMID 15526160; Homo sapiens): The SFK family of tyrosine kinases is named after its prototypic family member c-Src. SCF-induced chemotaxis of Mo7 cells was dependent on SFK activity
30. STAT5A (Signal transducer and activator of transcription 5A) up-regulates Survival (phenotype) (indirect).
  Evidence (PMID 19436055; Homo sapiens, monocyte, skeletal muscle): The alternative survival and proliferation pathway triggered by higher concentrations of GM-CSF is dependent on the dodecamer assembly and involves the Jak/STAT, Ras/mitogen-activated protein kinase, and PI-3 kinase pathways
31. STAT5A up-regulates Proliferation (phenotype) (indirect).
  Evidence (PMID 20535135; Homo sapiens, mast cell): Specifically, SCF-induced activation of JAK2 in human mast cells has been shown to activate STAT5 and STAT6. STAT5 contributes to mast cell homeostasis, by mediating proliferation, survival, and mediator release.
  Evidence (PMID 15353555; Homo sapiens, culture condition:CD34+ cell): Here we report that a persistent activation of STAT5A in human CD34+ cells results in enhanced self-renewal. STAT5A drives the expression of a number of proto-oncogenes and cytokines in human CD34+ cells, as well as a number of erythroid-specific genes, favoring erythroid over myeloid differentiation and providing a long-term proliferative advantage for erythroid progenitors.
  Evidence (PMID 10072077; Homo sapiens): Here, we demonstrate that, while lymphoid development is normal, Stat5a/b mutant peripheral T cells are profoundly deficient in proliferation and fail to undergo cell cycle progression or to express genes controlling cell cycle progression
32. BAD (Bcl2-associated agonist of cell death) down-regulates Survival (phenotype) (indirect).
  Evidence (PMID 15526160; Homo sapiens, mast cell): C-Kit promotes survival via PI3-kinase-dependent activation of Akt and phosphorylation of Bad, a pro-apoptotic molecule, at S136 in vivo.
33. BAD down-regulates Proliferation (phenotype) (indirect).
  Evidence (PMID 23725574; Homo sapiens, NCI-H292 cell, NCI-H1299 cell, A-549 cell, NCI-H460 cell, SK-MES-1 cell): Our data suggested that increased expression of BAD enhance apoptosis and has negative influence on cell proliferation and tumor growth in NSCLC. Bad is a new potential target for tumor interventions.
34. AKT (protein family: AKT1, AKT2, AKT3) down-regulates the activity of BAD by phosphorylation at Ser99 (PFRGRSRsAPPNLWA), Ser75 (EIRSRHSsYPAGTED), Ser118 (GRELRRMsDEFVDSF).
  Evidence (PMID 9346240; Homo sapiens, neuron): Experiments in this study reveal that akt phosphorylates bad both in vitro and in vivo and that akt-mediated phosphorylation of bad effectively blocks bad induced cell death.[...] In addition, these findings implicate a particular phosphorylation site on bad, serine 136, in the suppression of bad-mediated death by akt.[...]The Phosphorylation of bad may lead to the prevention of cell death via a mechanism that involves the selective association of the phosphorylated forms of bad with 14-3-3 protein isoforms. Akt phosphorylates bad in vitro and in vivo we show that growth factor activation of the pi3'k/akt signaling pathway culminates in the phosphorylation of the bcl-2 family member bad, thereby suppressing apoptosis and promoting cell survival. Akt phosphorylates bad in vitro and in vivo erbb-mediated phosphorylation of bad by akt promotes survival by blocking the interaction of this pro-apoptotic molecule with bcl-2 and bcl-x proteins
  Evidence (PMID 9381178; Homo sapiens, HEK-293 cell): Active Akt induced a significant increase in BAD phosphorylation. mutant BAD with alanine substitutions at Ser112 and Ser136 was not phosphorylated by active Akt . phosphorylation of BAD by Akt will preclude its binding to membrane-anchored Bcl-xL, leading to increased cell survival.
35. AKT (protein family) up-regulates Proliferation (phenotype) (indirect).
  Evidence (PMID 24743741; Homo sapiens): Activation of PDGFRα stimulates proliferation of PDGFRα(+) cells through PI3K-Akt and MEK2-MAPK signaling pathways, and aberrant accumulation of PDGFRα(+) cells was conspicuous in muscles of patients with both genetic and non-genetic muscle diseases.
  Evidence (PMID 16982699; Mus musculus): Protein kinase B (PKB/Akt) is an important modulator of insulin signaling, cell proliferation, and survival. Using small interfering RNA duplexes in nontransformed mammalian cells, we show that only Akt1 is essential for cell proliferation
36. AKT (protein family) up-regulates Survival (phenotype) (indirect).
  Evidence (PMID 16288293; Homo sapiens): Akt promotes both cell growth and cell survival by inactivating its downstream substrates including GSK3, BAD, FOXO and TSC2.
  Evidence (PMID 15526160; Homo sapiens, mast cell): c-Kit promotes survival via PI3-kinase-dependent activation of Akt and phosphorylation of Bad, a pro-apoptotic molecule, at S136 in vivo.

Genes: AKT1, AKT2, AKT3, BAD, BLK, FGR, FRK, FYN, HCK, JAK2, KIT, KITLG, LCK, LYN, MAPK1, MAPK3, PIK3CA, PIK3R1, SRC, STAT5A, YES1